# spo0B to pheA operon

Organism: Bacillus subtilis 168
Source: SubtiWiki

Genes in order:
1. spo0B (BSU_27930): sporulation initiation phosphotransferase
2. obg (BSU_27920): GTP-binding protein
3. thrR (BSU_27910): transcription repressor  of threonine biosynthetic genes
4. pheA (BSU_27900): prephenate dehydratase

Sigma factor: sigA
